Curated chemical-gene interactions, Comparative Toxicogenomics Database (part 4 of 28)
Organism: Homo sapiens

- [the compound Chloride results in increased abundance of the compound] which results in decreased expression of BCL7B mRNA (PMID 35301059)
- [the compound Chloride results in increased abundance of the compound] which results in decreased expression of BCL9 mRNA (PMID 35301059)
- [the compound Chloride results in increased abundance of the compound] which results in decreased expression of BCL9L mRNA (PMID 35301059)
- [the compound Chloride results in increased abundance of the compound] which results in decreased expression of BCOR mRNA (PMID 35301059)
- [the compound Chloride results in increased abundance of the compound] which results in decreased expression of BCORL1 mRNA (PMID 35301059)
- [the compound Chloride results in increased abundance of the compound] which results in increased expression of BDH1 mRNA (PMID 35301059)
- the compound inhibits the reaction [Fulvestrant results in increased expression of BDNF mRNA] (PMID 31646340)
- [the compound Chloride results in increased abundance of the compound] which results in decreased expression of BEAN1-AS1 mRNA (PMID 35301059)
- [the compound Chloride results in increased abundance of the compound] which results in increased expression of BECN1 protein (PMID 39427783)
- PHGDH protein affects the reaction [[the compound Chloride results in increased abundance of the compound] which results in increased expression of BECN1 protein] (PMID 39427783)
- [the compound Chloride results in increased abundance of the compound] which results in decreased expression of BEST1 mRNA (PMID 35301059)
- [the compound Chloride results in increased abundance of the compound] which results in increased expression of BET1 mRNA (PMID 35301059)
- [the compound Chloride results in increased abundance of the compound] which results in decreased expression of BGN mRNA (PMID 29741670, 35301059)
- [the compound Chloride results in increased abundance of the compound] which results in decreased expression of BHLHE41 mRNA (PMID 35301059)
- [the compound Chloride results in increased abundance of the compound] which results in decreased expression of BICDL1 mRNA (PMID 35301059)
- benzyloxycarbonyl-isoleucyl-glutamyl-threonyl-aspartic acid fluoromethyl ketone inhibits the reaction [the compound results in increased cleavage of BID protein] (PMID 10970901)
- benzyloxycarbonyl-valyl-alanyl-aspartic acid analog inhibits the reaction [the compound results in increased cleavage of BID protein] (PMID 10970901)
- [[the compound Chloride results in increased abundance of the compound] which co-treated with fenvalerate] results in decreased expression of BID protein (PMID 28949029)
- 2-bromopalmitate inhibits the reaction [[the compound Chloride results in increased abundance of the compound] which results in increased palmitoylation of BLMH protein] (PMID 38195004)
- [the compound Chloride results in increased abundance of the compound] which results in increased palmitoylation of BLMH protein (PMID 38195004)
- [the compound Chloride results in increased abundance of the compound] which results in increased expression of BLOC1S4 mRNA (PMID 35301059)
- [the compound Chloride results in increased abundance of the compound] which results in increased expression of BLTP1 mRNA (PMID 35301059)
- [the compound Chloride results in increased abundance of the compound] which results in increased expression of BLVRA mRNA (PMID 35301059)
- [the compound Chloride results in increased abundance of the compound] which results in increased expression of BLVRB protein (PMID 33040242)
- [the compound Chloride results in increased abundance of the compound] which results in increased expression of BMAL2 mRNA (PMID 35301059)
- [the compound Chloride results in increased abundance of the compound] which results in decreased expression of BMP2 protein (PMID 36453845)
- [the compound Chloride results in increased abundance of the compound] which results in decreased expression of BMP2K mRNA (PMID 35301059)
- BMP4 protein inhibits the reaction [[the compound Chloride results in increased abundance of the compound] which results in decreased expression of RUNX2 protein] (PMID 36453845)
- BMP4 protein inhibits the reaction [[the compound Chloride results in increased abundance of the compound] which results in decreased expression of SMAD4 protein] (PMID 36453845)
- BMP4 protein inhibits the reaction [[the compound Chloride results in increased abundance of the compound] which results in decreased expression of SP7 protein] (PMID 36453845)
- [the compound Chloride results in increased abundance of the compound] which results in decreased expression of BMP4 mRNA (PMID 35301059)
- [the compound Chloride results in increased abundance of the compound] which results in decreased expression of BMP4 protein (PMID 36453845)
- the compound inhibits the reaction [Fulvestrant results in increased expression of BMP4 mRNA] (PMID 31646340)
- Fulvestrant inhibits the reaction [the compound results in increased expression of BMP4 mRNA] (PMID 31646340)
- [the compound Chloride results in increased abundance of the compound] which results in increased expression of BMX mRNA (PMID 31738976)
- pyrazolanthrone inhibits the reaction [the compound results in increased expression of BNIP3 protein] (PMID 24824807)
- U 0126 inhibits the reaction [the compound results in increased expression of BNIP3 protein] (PMID 24824807)
- [the compound Chloride results in increased abundance of the compound] which results in increased expression of and results in increased phosphorylation of BNIP3L protein (PMID 32142837)
- [the compound Chloride results in increased abundance of the compound] which results in increased expression of BORCS6 mRNA (PMID 35301059)
- [the compound Chloride results in increased abundance of the compound] which results in increased expression of BPHL mRNA (PMID 35301059)
- [the compound Chloride results in increased abundance of the compound] which results in decreased expression of BPIFA3 mRNA (PMID 35301059)
- [the compound Chloride results in increased abundance of the compound] which results in increased expression of BPNT2 mRNA (PMID 35301059)
- [the compound Chloride results in increased abundance of the compound] which results in decreased expression of BPTF mRNA (PMID 35301059)
- [the compound Chloride results in increased abundance of the compound] which results in decreased expression of BPY2B mRNA (PMID 35301059)
- 2-bromopalmitate inhibits the reaction [[the compound Chloride results in increased abundance of the compound] which results in increased palmitoylation of BRCA2 protein] (PMID 38195004)
- [the compound Chloride results in increased abundance of the compound] which results in increased palmitoylation of BRCA2 protein (PMID 38195004)
- [the compound Chloride results in increased abundance of the compound] which results in decreased expression of BRD4 mRNA (PMID 35301059)
- [the compound Chloride results in increased abundance of the compound] which results in decreased expression of BRD8 mRNA (PMID 35301059)
- [the compound Chloride results in increased abundance of the compound] which results in increased expression of BRF2 mRNA (PMID 35301059)
- [the compound Chloride results in increased abundance of the compound] which results in increased expression of BRMS1L mRNA (PMID 35301059)
- [the compound Chloride results in increased abundance of the compound] which results in decreased expression of BRPF3 mRNA (PMID 35301059)
- [the compound Chloride results in increased abundance of the compound] which results in increased expression of BSDC1 mRNA (PMID 35301059)
- [the compound Chloride results in increased abundance of the compound] which results in decreased expression of BSN mRNA (PMID 35301059)
- [the compound Chloride results in increased abundance of the compound] which results in decreased expression of BSX mRNA (PMID 35301059)
- [the compound Chloride results in increased abundance of the compound] which results in increased expression of BTBD17 mRNA (PMID 31738976)
- 2-bromopalmitate inhibits the reaction [[the compound Chloride results in increased abundance of the compound] which results in increased palmitoylation of BTN2A1 protein] (PMID 38195004)
- [the compound Chloride results in increased abundance of the compound] which results in increased palmitoylation of BTN2A1 protein (PMID 38195004)
- [the compound Chloride results in increased abundance of the compound] which results in increased expression of BZW1 mRNA (PMID 35301059)
- [the compound Chloride results in increased abundance of the compound] which results in decreased expression of C11ORF24 mRNA (PMID 35301059)
- [the compound Chloride results in increased abundance of the compound] which results in decreased expression of C11ORF65 mRNA (PMID 35301059)
- [the compound Chloride results in increased abundance of the compound] which results in decreased expression of C11ORF97 mRNA (PMID 35301059)
- 2-bromopalmitate inhibits the reaction [[the compound Chloride results in increased abundance of the compound] which results in increased palmitoylation of C12ORF50 protein] (PMID 38195004)
- [the compound Chloride results in increased abundance of the compound] which results in increased palmitoylation of C12ORF50 protein (PMID 38195004)
- [the compound Chloride results in increased abundance of the compound] which results in increased expression of C12ORF57 mRNA (PMID 35301059)
- 2-bromopalmitate inhibits the reaction [[the compound Chloride results in increased abundance of the compound] which results in increased palmitoylation of C12ORF75 protein] (PMID 38195004)
- [the compound Chloride results in increased abundance of the compound] which results in increased palmitoylation of C12ORF75 protein (PMID 38195004)
- [the compound Chloride results in increased abundance of the compound] which results in increased expression of C19ORF12 mRNA (PMID 35301059)
- [the compound Chloride results in increased abundance of the compound] which results in decreased expression of C1ORF198 mRNA (PMID 35301059)
- [the compound Chloride results in increased abundance of the compound] which results in increased expression of C1ORF50 mRNA (PMID 35301059)
- C1QB protein binds to the compound (PMID 23896426)
- C1QC protein binds to the compound (PMID 23896426)
- C1R protein binds to the compound (PMID 23896426)
- [the compound Chloride results in increased abundance of the compound] which results in increased expression of C1R mRNA (PMID 35301059)
- C1S protein binds to the compound (PMID 23896426)
- [the compound Chloride results in increased abundance of the compound] which results in decreased expression of C20ORF173 mRNA (PMID 35301059)
- [the compound Chloride results in increased abundance of the compound] which results in increased expression of C20ORF202 mRNA (PMID 35301059)
- [the compound Chloride results in increased abundance of the compound] which results in decreased expression of C20ORF96 mRNA (PMID 35301059)
- C3 protein binds to the compound (PMID 23896426)
- the compound inhibits the reaction [Fulvestrant results in decreased expression of C3 mRNA] (PMID 31646340)
- Fulvestrant inhibits the reaction [the compound results in decreased expression of C3 mRNA] (PMID 31646340)
- [the compound Chloride results in increased abundance of the compound] which results in decreased expression of C3ORF20 mRNA (PMID 35301059)
- C4B protein binds to the compound (PMID 23896426)
- C4BPA protein binds to the compound (PMID 23896426)
- C5 protein binds to the compound (PMID 23896426)
- [the compound Chloride results in increased abundance of the compound] which results in decreased expression of C6ORF58 mRNA (PMID 35301059)
- [the compound Chloride results in increased abundance of the compound] which results in increased expression of C6ORF89 mRNA (PMID 35301059)
- C8G protein binds to the compound (PMID 23896426)
- [the compound Chloride results in increased abundance of the compound] which results in decreased expression of C8ORF34 mRNA (PMID 35301059)
- [the compound Chloride results in increased abundance of the compound] which results in decreased expression of C9ORF153 mRNA (PMID 35301059)
- [the compound Chloride results in increased abundance of the compound] which results in decreased expression of C9ORF85 mRNA (PMID 35301059)
- [the compound Chloride results in increased abundance of the compound] which results in increased expression of CA3 mRNA (PMID 35301059)
- [the compound Chloride results in increased abundance of the compound] which results in decreased expression of CABLES2 mRNA (PMID 35301059)
- [the compound Chloride results in increased abundance of the compound] which results in decreased expression of CABYR mRNA (PMID 35301059)
- [the compound Chloride results in increased abundance of the compound] which results in decreased expression of CACNA1C mRNA (PMID 35301059)
- the compound inhibits the reaction [CACNA1E protein results in increased transport of Calcium] (PMID 10669483)
- 2-bromopalmitate inhibits the reaction [[the compound Chloride results in increased abundance of the compound] which results in increased palmitoylation of CALHM5 protein] (PMID 38195004)
- [the compound Chloride results in increased abundance of the compound] which results in decreased expression of CALHM5 mRNA (PMID 35301059)
- [the compound Chloride results in increased abundance of the compound] which results in increased palmitoylation of CALHM5 protein (PMID 38195004)
- [the compound Chloride results in increased abundance of the compound] which results in decreased expression of CALML3 mRNA (PMID 29741670)
- CALML5 protein binds to the compound (PMID 23896426)
- 2-bromopalmitate inhibits the reaction [[the compound Chloride results in increased abundance of the compound] which results in increased palmitoylation of CALR protein] (PMID 38195004)
- [the compound Chloride results in increased abundance of the compound] which results in increased palmitoylation of CALR protein (PMID 38195004)
- [the compound Chloride results in increased abundance of the compound] which results in decreased expression of CAMK2N1 mRNA (PMID 35301059)
- [the compound Chloride results in increased abundance of the compound] which results in increased expression of CAMKK2 mRNA (PMID 35301059)
- [the compound Chloride results in increased abundance of the compound] which results in decreased expression of CAMKV mRNA (PMID 35301059)
- [the compound Chloride results in increased abundance of the compound] which results in increased expression of CAMLG mRNA (PMID 35301059)
- Selenium inhibits the reaction [the compound results in decreased expression of CAMTA1 mRNA] (PMID 34773240)
- [the compound Chloride results in increased abundance of the compound] which results in decreased expression of CAMTA2 mRNA (PMID 35301059)
- [the compound Chloride results in increased abundance of the compound] which results in decreased expression of CAP2 mRNA (PMID 35301059)
- [the compound Chloride results in increased abundance of the compound] which results in decreased expression of CAPN6 mRNA (PMID 35301059)
- 2-bromopalmitate inhibits the reaction [[the compound Chloride results in increased abundance of the compound] which results in increased palmitoylation of CAPRIN1 protein] (PMID 38195004)
- [the compound Chloride results in increased abundance of the compound] which results in increased palmitoylation of CAPRIN1 protein (PMID 38195004)
- [the compound Chloride results in increased abundance of the compound] which results in increased expression of CAPS2 mRNA (PMID 35301059)
- [the compound Chloride results in increased abundance of the compound] which results in decreased expression of CARD10 mRNA (PMID 35301059)
- [the compound Chloride results in increased abundance of the compound] which results in increased expression of CARHSP1 mRNA (PMID 35301059)
- the compound inhibits the reaction [Fulvestrant results in increased expression of CARM1 mRNA] (PMID 31646340)
- 7-methyl-5-(1-((3-(trifluoromethyl)phenyl)acetyl)-2,3-dihydro-1H-indol-5-yl)-7H-pyrrolo(2,3-d)pyrimidin-4-amine inhibits the reaction [[the compound Chloride results in increased abundance of the compound] which results in increased expression of CASP1 mRNA] (PMID 37300869)
- Acetylcysteine inhibits the reaction [[the compound Chloride results in increased abundance of the compound] which results in increased expression of CASP1 mRNA] (PMID 37300869)
- Acetylcysteine inhibits the reaction [[the compound Chloride results in increased abundance of the compound] which results in increased expression of CASP1 protein] (PMID 34510229)
- [the compound Chloride results in increased abundance of the compound] which results in increased expression of CASP1 mRNA (PMID 34510229, 37300869)
- [the compound Chloride results in increased abundance of the compound] which results in increased expression of CASP1 protein (PMID 34510229)
- NLRP3 protein affects the reaction [[the compound Chloride results in increased abundance of the compound] which results in increased expression of CASP1 protein] (PMID 34510229)
- 1,2-bis(2-aminophenoxy)ethane N,N,N',N'-tetraacetic acid acetoxymethyl ester inhibits the reaction [the compound results in increased cleavage of and results in increased activity of CASP12 protein] (PMID 19442655)
- 7-methyl-5-(1-((3-(trifluoromethyl)phenyl)acetyl)-2,3-dihydro-1H-indol-5-yl)-7H-pyrrolo(2,3-d)pyrimidin-4-amine inhibits the reaction [[the compound Chloride results in increased abundance of the compound] which results in increased cleavage of CASP12 protein] (PMID 37300854)
- Acetylcysteine inhibits the reaction [[the compound Chloride results in increased abundance of the compound] which results in increased cleavage of CASP12 protein] (PMID 37300854)
- [the compound Chloride results in increased abundance of the compound] which results in increased cleavage of CASP12 protein (PMID 37300854)
- the compound results in increased cleavage of and results in increased activity of CASP12 protein (PMID 19442655)
- [the compound Chloride results in increased abundance of the compound] which results in decreased expression of CASP2 mRNA (PMID 35301059)
- 1,2-bis(2-aminophenoxy)ethane N,N,N',N'-tetraacetic acid acetoxymethyl ester inhibits the reaction [the compound results in increased cleavage of and results in increased activity of CASP3 protein] (PMID 19442655)
- 2-(4-morpholinyl)-8-phenyl-4H-1-benzopyran-4-one inhibits the reaction [fenvalerate inhibits the reaction [[the compound Chloride results in increased abundance of the compound] which results in increased cleavage of CASP3 protein]] (PMID 28949029)
- 2-(5-benzo(1,3)dioxol-5-yl-2-tert-butyl-3H-imidazol-4-yl)-6-methylpyridine hydrochloride inhibits the reaction [[the compound Chloride results in increased abundance of the compound] which results in increased cleavage of CASP3 protein] (PMID 30804470)
- 4-(5-benzo(1,3)dioxol-5-yl-4-pyridin-2-yl-1H-imidazol-2-yl)benzamide inhibits the reaction [[the compound Chloride results in increased abundance of the compound] which results in increased cleavage of CASP3 protein] (PMID 30804470)
- Acetylcysteine inhibits the reaction [[the compound Chloride results in increased abundance of the compound] which results in decreased expression of CASP3 protein] (PMID 35413622)
- Amitrole inhibits the reaction [the compound results in increased degradation of CASP3 protein] (PMID 12538343)
- benzyloxycarbonylvalyl-alanyl-aspartyl fluoromethyl ketone inhibits the reaction [the compound results in increased expression of and results in increased activity of CASP3 protein] (PMID 29993192)
- [the compound Chloride results in increased abundance of the compound] which results in decreased expression of CASP3 protein (PMID 35413622)
- [the compound Chloride results in increased abundance of the compound] which results in increased cleavage of CASP3 protein (PMID 28949029, 30804470, 37300854)
- the compound results in increased activity of and results in increased cleavage of CASP3 protein (PMID 24824807)
- the compound results in increased cleavage of and results in increased activity of CASP3 protein (PMID 19442655, 30985881)
- the compound results in increased expression of and results in increased activity of CASP3 protein (PMID 29993192)
- [cadmium sulfate results in increased abundance of the compound] which results in increased cleavage of CASP3 protein (PMID 39725363)
- CAT promotes the reaction [the compound results in increased degradation of CASP3 protein] (PMID 12538343)
- Chloroquine inhibits the reaction [the compound results in increased cleavage of CASP3 protein] (PMID 30985881)
- entacapone inhibits the reaction [[cadmium sulfate results in increased abundance of the compound] which results in increased cleavage of CASP3 protein] (PMID 39725363)
- fenvalerate inhibits the reaction [[the compound Chloride results in increased abundance of the compound] which results in increased cleavage of CASP3 protein] (PMID 28949029)
- GSTP1 protein inhibits the reaction [the compound results in increased activity of CASP3 protein] (PMID 21787653)
- [Lead co-treated with the compound co-treated with Mercury co-treated with Copper co-treated with Zinc co-treated with Manganese co-treated with Chromium co-treated with Nickel] results in increased cleavage of CASP3 protein (PMID 29115570)
- Luteolin inhibits the reaction [[Lead co-treated with the compound co-treated with Mercury co-treated with Copper co-treated with Zinc co-treated with Manganese co-treated with Chromium co-treated with Nickel] results in increased cleavage of CASP3 protein] (PMID 29115570)
- MIR363 mRNA promotes the reaction [the compound results in increased cleavage of CASP3 protein] (PMID 33857584)
- MT2A protein inhibits the reaction [the compound results in increased cleavage of CASP3 protein] (PMID 29982767)
- myxothiazol promotes the reaction [[the compound Chloride results in increased abundance of the compound] which results in decreased expression of CASP3 protein] (PMID 35413622)
- PPARD protein affects the reaction [the compound results in increased cleavage of CASP3 protein] (PMID 35955783)
- SB 203580 promotes the reaction [the compound results in increased activity of and results in increased cleavage of CASP3 protein] (PMID 24824807)
- [U 0126 co-treated with 2-(4-morpholinyl)-8-phenyl-4H-1-benzopyran-4-one] inhibits the reaction [fenvalerate inhibits the reaction [[the compound Chloride results in increased abundance of the compound] which results in increased cleavage of CASP3 protein]] (PMID 28949029)
- U 0126 inhibits the reaction [the compound results in increased activity of and results in increased cleavage of CASP3 protein] (PMID 24824807)
- U 0126 promotes the reaction [fenvalerate inhibits the reaction [[the compound Chloride results in increased abundance of the compound] which results in increased cleavage of CASP3 protein]] (PMID 28949029)
- VMP1 affects the reaction [the compound results in increased cleavage of and results in increased activity of CASP3 protein] (PMID 30985881)
- XAF1 protein affects the reaction [the compound results in increased cleavage of CASP3 protein] (PMID 28507149)
- [the compound Chloride results in increased abundance of the compound] which results in increased cleavage of CASP7 protein (PMID 37300854)
- the compound results in increased cleavage of and results in increased activity of CASP9 protein (PMID 19442655)
- [Lead co-treated with the compound co-treated with Mercury co-treated with Copper co-treated with Zinc co-treated with Manganese co-treated with Chromium co-treated with Nickel] results in increased cleavage of CASP9 protein (PMID 29115570)
- Luteolin inhibits the reaction [[Lead co-treated with the compound co-treated with Mercury co-treated with Copper co-treated with Zinc co-treated with Manganese co-treated with Chromium co-treated with Nickel] results in increased cleavage of CASP9 protein] (PMID 29115570)
- [[the compound Chloride results in increased abundance of the compound] which co-treated with Palmitic Acid] results in decreased expression of CAT mRNA (PMID 39296152)
- CAT protein inhibits the reaction [the compound results in increased phosphorylation of GSK3B protein] (PMID 22884995)
- the compound inhibits the reaction [Fulvestrant results in decreased expression of CAV1 mRNA] (PMID 31646340)
- Fulvestrant inhibits the reaction [the compound results in decreased expression of CAV1 mRNA] (PMID 31646340)
- [the compound Chloride results in increased abundance of the compound] which results in decreased expression of CBARP mRNA (PMID 35301059)
- [the compound Chloride results in increased abundance of the compound] which results in decreased expression of CBL mRNA (PMID 35301059)
- [the compound Chloride results in increased abundance of the compound] which results in decreased expression of CBLL1 mRNA (PMID 35301059)
- [the compound Chloride results in increased abundance of the compound] which results in increased expression of CBX6 mRNA (PMID 35301059)
- [the compound Chloride results in increased abundance of the compound] which results in increased expression of CC2D1B mRNA (PMID 35301059)
- [the compound Chloride results in increased abundance of the compound] which results in increased expression of CC2D2B mRNA (PMID 35301059)
- [the compound Chloride results in increased abundance of the compound] which results in decreased expression of CCAR1 mRNA (PMID 35301059)
- [the compound Chloride results in increased abundance of the compound] which results in increased expression of CCDC107 mRNA (PMID 35301059)
- [the compound Chloride results in increased abundance of the compound] which results in decreased expression of CCDC112 mRNA (PMID 35301059)
- [the compound Chloride results in increased abundance of the compound] which results in increased expression of CCDC138 mRNA (PMID 35301059)
- [the compound Chloride results in increased abundance of the compound] which results in increased expression of CCDC172 mRNA (PMID 31738976)
- 2-bromopalmitate inhibits the reaction [[the compound Chloride results in increased abundance of the compound] which results in increased palmitoylation of CCDC174 protein] (PMID 38195004)
- [the compound Chloride results in increased abundance of the compound] which results in increased palmitoylation of CCDC174 protein (PMID 38195004)
- [the compound Chloride results in increased abundance of the compound] which results in decreased expression of CCDC32 mRNA (PMID 35301059)
- [the compound Chloride results in increased abundance of the compound] which results in decreased expression of CCDC33 mRNA (PMID 35301059)
- [the compound Chloride results in increased abundance of the compound] which results in increased expression of CCDC51 mRNA (PMID 35301059)
- [the compound Chloride results in increased abundance of the compound] which results in decreased expression of CCDC59 mRNA (PMID 35301059)
- [the compound Chloride results in increased abundance of the compound] which results in decreased expression of CCDC6 mRNA (PMID 35301059)
- [the compound Chloride results in increased abundance of the compound] which results in increased expression of CCDC85A mRNA (PMID 35301059)
- 2-bromopalmitate inhibits the reaction [[the compound Chloride results in increased abundance of the compound] which results in increased palmitoylation of CCDC86 protein] (PMID 38195004)
- [the compound Chloride results in increased abundance of the compound] which results in increased palmitoylation of CCDC86 protein (PMID 38195004)
- [the compound Chloride results in increased abundance of the compound] which results in increased expression of CCDC88A mRNA (PMID 35301059)
- [the compound Chloride results in increased abundance of the compound] which results in decreased expression of CCDC92 mRNA (PMID 35301059)
- [the compound Chloride results in increased abundance of the compound] which results in decreased expression of CCDC97 mRNA (PMID 35301059)
- [the compound Chloride results in increased abundance of the compound] which results in decreased expression of CCK mRNA (PMID 35301059)
- [the compound Chloride results in increased abundance of the compound] which results in increased expression of CCL15 mRNA (PMID 31738976)
- [the compound Chloride results in increased abundance of the compound] which results in decreased expression of CCL17 mRNA (PMID 35301059)
- 2-(4-morpholinyl)-8-phenyl-4H-1-benzopyran-4-one inhibits the reaction [[the compound Chloride results in increased abundance of the compound] which results in increased secretion of CCL2 protein] (PMID 33075233)
- [the compound analog co-treated with Selenium analog co-treated with zinc sulfide analog] results in increased expression of CCL2 mRNA (PMID 21481475)
- [the compound Chloride results in increased abundance of the compound] which affects the expression of CCL2 mRNA (PMID 35301059)
- [the compound Chloride results in increased abundance of the compound] which results in increased expression of CCL2 mRNA (PMID 33075233)
- [the compound Chloride results in increased abundance of the compound] which results in increased secretion of CCL2 protein (PMID 33075233)
- Fulvestrant inhibits the reaction [the compound results in decreased expression of CCL2 mRNA] (PMID 31646340)
- pyrazolanthrone inhibits the reaction [[the compound Chloride results in increased abundance of the compound] which results in increased secretion of CCL2 protein] (PMID 33075233)
- Ro 32-0432 inhibits the reaction [[the compound Chloride results in increased abundance of the compound] which results in increased secretion of CCL2 protein] (PMID 33075233)

Compound: Cadmium (MeSH D002104)
